4-hydroxybenzoate biosynthesis I (eukaryotes) (MetaCyc pathway; reactions matched in BKMS-react)

1. (R)-3-(4-hydroxyphenyl)lactate + NAD+ = 3-(4-hydroxyphenyl)pyruvate + NADH + H+
   enzyme: aromatic 2-oxoacid reductase (EC 1.1.1.110); (R)-4-hydroxyphenyllactate dehydrogenase (EC 1.1.1.222); hydroxyphenylpyruvate reductase (EC 1.1.1.237) [Escherichia coli K-12 hcxB]; D-2-hydroxyacid dehydrogenase (NAD+) (EC 1.1.1.345); malate dehydrogenase (EC 1.1.1.37) [Homo sapiens MDH1, MDH2, PHGDH; Mus musculus Mdh1, Mdh2; Saccharomyces cerevisiae S288C MDH2, MDH1, MDH3; Escherichia coli K-12 mdh; Arabidopsis thaliana MDH1, MDH2, MDH3, At1g53240, At3g15020, At3g47520, PMDH1, PMDH2; Bacillus subtilis subsp. subtilis str. 168 mdh]; diiodophenylpyruvate reductase (EC 1.1.1.96)
   note: NADP+ (see R03339); natural substrates
   ids: KEGG R03337; MetaCyc 1.1.1.222-RXN_WOP,HYDROXYPHENYLPYRUVATE-REDUCTASE-RXN; SABIO-RK 3145; BRENDA BR29263_WOP,BS186997
2. (E)-4-coumaroyl-CoA + (R)-3-(4-hydroxyphenyl)lactate = 4-coumarate + (R)-3-(4-hydroxyphenyl)lactoyl-CoA
   enzyme: 3-(aryl)acryloyl-CoA:(R)-3-(aryl)lactate CoA-transferase (EC 2.8.3.17)
   note: natural substrates
   ids: MetaCyc RXN-19897; BRENDA BR52901
3. L-tyrosine + 2-oxoglutarate = 4-hydroxyphenylpyruvate + L-glutamate
   enzyme: aspartate transaminase (EC 2.6.1.1) [Homo sapiens GOT1L1, GOT1, GOT2; Mus musculus Got1l1, Got1, Got2; Saccharomyces cerevisiae S288C AAT2, AAT1; Escherichia coli K-12 aspC; Arabidopsis thaliana ASP1, ASP2, ASP3, ASP4, ASP5, PAT; Bacillus subtilis subsp. subtilis str. 168 aspB, yhdR]; alanine transaminase (EC 2.6.1.2) [Homo sapiens GPT, GPT2; Mus musculus Gpt, Gpt2; Saccharomyces cerevisiae S288C ALT1; Escherichia coli K-12 alaA, alaC; Arabidopsis thaliana ALAAT1, ALAAT2, GGAT1, GGAT2]; diiodotyrosine transaminase (EC 2.6.1.24); tryptophan transaminase (EC 2.6.1.27) [Arabidopsis thaliana ISS1, TAA1, TAR1, TAR2]; 2-aminoadipate transaminase (EC 2.6.1.39) [Homo sapiens AADAT; Mus musculus Aadat; Saccharomyces cerevisiae S288C ARO8]; branched-chain-amino-acid transaminase (EC 2.6.1.42) [Homo sapiens BCAT1, BCAT2; Mus musculus Bcat1, Bcat2; Saccharomyces cerevisiae S288C BAT1, BAT2; Escherichia coli K-12 ilvE; Arabidopsis thaliana BCAT1, BCAT2, BCAT3, BCAT5, BCAT6; Bacillus subtilis subsp. subtilis str. 168 ilvE, ilvK]; dihydroxyphenylalanine transaminase (EC 2.6.1.49); tyrosine transaminase (EC 2.6.1.5) [Homo sapiens TAT; Mus musculus Tat; Arabidopsis thaliana ISS1, TAT]; aromatic-amino-acid transaminase (EC 2.6.1.57) [Saccharomyces cerevisiae S288C ARO8, ARO9; Escherichia coli K-12 tyrB]; kynurenine-oxoglutarate transaminase (EC 2.6.1.7) [Homo sapiens AADAT, GOT2, KYAT1, KYAT3; Mus musculus Aadat, Got2, Kyat1, Kyat3; Saccharomyces cerevisiae S288C ARO9, BNA3]; glutamate-prephenate aminotransferase (EC 2.6.1.79) [Arabidopsis thaliana PAT]; histidinol-phosphate transaminase (EC 2.6.1.9) [Saccharomyces cerevisiae S288C HIS5; Escherichia coli K-12 hisC; Arabidopsis thaliana HISN6A, HISN6B; Bacillus subtilis subsp. subtilis str. 168 hisC]
   note: natural substrates
   ids: KEGG R00734; MetaCyc TYROSINE-AMINOTRANSFERASE-RXN; SABIO-RK 1097; BRENDA BR47696
4. 4-coumarate + H2O = 4-hydroxybenzaldehyde + acetate
   enzyme:  (EC 3.7.1)
   note: natural substrates
   ids: MetaCyc RXN-8871
5. 4-hydroxybenzaldehyde + NAD+ + H2O = 4-hydroxybenzoate + NADH + H+
   enzyme: benzaldehyde dehydrogenase (NAD+) (EC 1.2.1.28) [Homo sapiens ALDH1A1, ALDH1B1, ALDH3A1, ALDH3B1; Mus musculus Aldh1a1, Aldh1b1, Aldh3a1, Aldh3b1; Bacillus subtilis subsp. subtilis str. 168 yfmT]; aryl-aldehyde dehydrogenase (EC 1.2.1.29); aldehyde dehydrogenase (NAD+) (EC 1.2.1.3) [Homo sapiens ALDH1A1, ALDH1B1, ALDH3A2, ALDH3B2, ALDH7A1, ALDH9A1, ALDH2; Mus musculus Aldh1a1, Aldh1a7, Aldh1b1, Aldh3a2, Aldh3b2, Aldh3b3, Aldh7a1, Aldh9a1, Aldh2; Saccharomyces cerevisiae S288C ALD2, ALD3, HFD1; Arabidopsis thaliana ALDH22A1, ALDH2B4, ALDH2B7, ALDH2C4, ALDH3F1, ALDH3H1, ALDH3I1, ALDH7B4; Bacillus subtilis subsp. subtilis str. 168 ywdH, aldX, dhaS, aldY]; 4-hydroxybenzaldehyde dehydrogenase (NAD+) (EC 1.2.1.64) [Saccharomyces cerevisiae S288C HFD1]; salicylaldehyde dehydrogenase (EC 1.2.1.65); vanillin dehydrogenase (EC 1.2.1.67) [Bacillus subtilis subsp. subtilis str. 168 yfmT]; 4-hydroxybenzaldehyde dehydrogenase (NADP+) (EC 1.2.1.96)
   note: natural substrates
   ids: KEGG R01293; MetaCyc HYDROXYBENZALDEHYDE-OXIDATION-NAD-RXN,RXN-13394_WOP; SABIO-RK 1508; BRENDA BR29420
Gene names in square brackets are Swiss-Prot proteins with that EC number.